Pentose and glucuronate interconversions in Escherichia coli
Subsystem of Escherichia_coli_MG1655_HMOs (BioModels MODEL2405300001), a genome-scale metabolic model of Escherichia coli. It holds 16 reactions and 24 genes.
The model assigns no subsystems; reactions are grouped by the KEGG pathway of their KEGG reaction, so a group may be only a fragment of its pathway.

1. Altronate hydrolase (ALTRH), EC 4.2.1.7
   D-Altronate -> 2-Dehydro-3-deoxy-D-gluconate + H2O  (cytosol)
   Genes: NP_417562.1

2. UTP-glucose-1-phosphate uridylyltransferase (irreversible) (GALUi), EC 2.7.7.64, 2.7.7.9
   D-Glucose 1-phosphate + H+ + UTP -> Diphosphate + UDPglucose  (cytosol)
   Genes: NP_415752.1 or (NP_415752.1 and NP_416546.1)

3. Glucuronate isomerase (D-glucuronate) (GUI1), EC 5.3.1.12
   D-Glucuronate <-> D-Fructuronate  (cytosol)
   Genes: NP_417563.1

4. Mannonate oxidoreductase (MANAO), EC 1.1.1.57
   D-Mannonate + Nicotinamide adenine dinucleotide <-> D-Fructuronate + H+ + Nicotinamide adenine dinucleotide - reduced  (cytosol)
   Genes: NP_416060.1 or NP_416677.1 or NP_418743.1

5. Glucuronate isomerase (D-galacturonate) (GUI2), EC 5.3.1.12
   D-Galacturonate <-> D-Tagaturonate  (cytosol)
   Genes: NP_417563.1

6. Tagaturonate reductase (TAGURr), EC 1.1.1.58
   D-Altronate + Nicotinamide adenine dinucleotide <-> H+ + Nicotinamide adenine dinucleotide - reduced + D-Tagaturonate  (cytosol)
   Genes: YP_025302.1

7. 3-keto-L-gulonate 6-phosphate decarboxylase (KG6PDC), EC 4.1.1.85
   3-keto-L-gulonate-6-phosphate + H+ -> CO2 + L-Xylulose 5-phosphate  (cytosol)
   Genes: NP_418038.1 or NP_418617.1

8. L-xylulose 5-phosphate 3-epimerase (X5PL3E), EC 5.-.-.-, 5.1.3.22
   L-Xylulose 5-phosphate -> L-Ribulose 5-phosphate  (cytosol)
   Genes: NP_418039.2 or NP_418618.1

9. L-ribulose-phosphate 4-epimerase (RBP4E), EC 5.1.3.4
   L-Ribulose 5-phosphate <-> D-Xylulose 5-phosphate  (cytosol)
   Genes: NP_414603.1 or NP_418040.1 or NP_418619.1

10. Ribulose 5-phosphate 3-epimerase (RPE), EC 5.1.3.1
   D-Ribulose 5-phosphate <-> D-Xylulose 5-phosphate  (cytosol)
   Genes: NP_417845.1 or NP_418721.1

11. Lyxose isomerase (LYXI), EC 5.3.1.-
   L-Lyxose -> L-Xylulose  (cytosol)
   Genes: YP_026276.1

12. L-xylulokinase (XYLK2), EC 2.7.1.53
   ATP + L-Xylulose -> ADP + H+ + L-Xylulose 5-phosphate  (cytosol)
   Genes: NP_414605.1 or NP_418037.1

13. D-mannonate hydrolyase (MNNH), EC 4.2.1.8
   D-Mannonate -> 2-Dehydro-3-deoxy-D-gluconate + H2O  (cytosol)
   Genes: NP_418742.1

14. L-ribulokinase (L-ribulose) (RBK_L1), EC 2.7.1.16
   ATP + L-Ribulose -> ADP + H+ + L-Ribulose 5-phosphate  (cytosol)
   Genes: NP_414605.1

15. Xylose isomerase (XYLI1), EC 5.3.1.5
   D-Xylose <-> D-Xylulose  (cytosol)
   Genes: NP_418022.1

16. Xylulokinase (XYLK), EC 2.7.1.17
   ATP + D-Xylulose -> ADP + H+ + D-Xylulose 5-phosphate  (cytosol)
   Genes: NP_414605.1 or NP_417256.1 or NP_418021.1